ZFYVE9 (zinc finger, FYVE domain containing 9)
Signalling relations curated in SPIKE. Organism: Homo sapiens.

- Member of: ZFYVE9/16 (family)
- Interacts with: ANKLE2 (Y2H) [PMID 15231748]; RHO [PMID 17693260]; RNF11 (IP) [PMID 15231748, 16189514]; PML (IP) [PMID 16189514, 18511908]; SMAD3 (IP) [PMID 12154125, 16189514]; BMP4 (IP) [PMID 15231748, 16189514]; FHL2 (IP) [PMID 15231748, 16713569]; RBBP6 (Y2H) [PMID 15231748]; SUMF2 (IP) [PMID 15231748, 16189514]; PPP1CB (IP) [PMID 15231748, 16189514]; DAZAP2 (IP) [PMID 15231748, 16713569]; RNPEP (Y2H) [PMID 15231748]; CTNNB1 (Y2H) [PMID 15231748]; ERBIN (Y2H) [PMID 15231748]; STX3 [PMID 17693260]; JUP (IP) [PMID 15231748, 16189514]; LRP12 (Y2H) [PMID 17145710]; PPP1CA (IP) [PMID 15231748, 16189514]; TENT5A (IP) [PMID 15231748, 16713569]; CHD6 (IP) [PMID 15231748, 16713569]; SUPT5H (Y2H) [PMID 15231748]; NUP155 (IP) [PMID 15231748, 16189514]; BAG6 (IP) [PMID 15231748, 16713569]; SMAD2 (Y2H) [PMID 15231748]; ETS2 (IP) [PMID 15231748, 16189514]
- Interacts with: TGFBR2 [PMID 9865696]; ST7 (Y2H) [PMID 12809483]; RHOT2 (IP) [PMID 15231748, 16189514]; TGFBR1 [PMID 9865696]; EIF4G1 (Y2H) [PMID 15231748]; SPART (Y2H) [PMID 15231748]; UBXN11 (Y2H) [PMID 15231748]; PPP1CC (IP) [PMID 15231748, 16189514]; SCYL2 (Y2H) [PMID 15231748]; PPP2R1A (IP) [PMID 15231748, 16189514]; NIT1 (IP) [PMID 15231748, 16713569]; ZMYND8 (IP) [PMID 15231748, 16713569]